Mammalian network model
Rational design of 13C-labeling experiments for metabolic flux analysis in mammalian cells. Scott B Crown, et al. BMC Syst Biol. 2012;6:43-43. PMC3490712, Figure 1

Mammalian network model. Network model for HEK-293 cells adapted from Henry et al. (2011). Two free fluxes exist in the model, the oxidative pentose phosphate pathway flux and pyruvate carboxylase flux. Dashed lines indicate measured external rates. Abbreviations: c = cytosol, ext = external.
